varespladib methyl
Micrurus fulvius, Comparative Toxicogenomics Database, MeSH C545088

Effects on cell and tissue processes:
- varespladib methyl results in decreased phospholipase A2 activity (PMID 27571102)
